Leigh Syndrome (SMP0000196, PW000115)

Organism: Homo sapiens
Category: Metabolite Pathway / Disease

Description:
Leigh Syndrome, also called Leigh Disease or infantile subacute necrotizing encephalopathy, is a rare inborn error of metabolism (IEM) and autosomal recessive disorder that is caused by a mutation of any one of 75 different genes. Disruptions of the complexes I or IV are the most common reasons for Leigh syndrome. Complex IV is crucial in the electron transfer steps of oxidative phosphorylation, which is needed to provide energy to the mitochondria. This disorder is characterized by a large accumulation of lactate in the body. Symptoms of the disorder include diarrhea, dysphagia and vomiting. There is no cure for Leigh syndrome and the loss motor skills degenerate rapidly. It is estimated that Leigh syndrome affects 1 in 40,000 individuals.

Steps:
1. Adenosine monophosphate + Acetoacetyl-CoA + Pyrophosphate => Acetyl adenylate + Adenosine triphosphate + Acetaldehyde; enzyme: Acetyl-coenzyme A synthetase, cytoplasmic (ACSS2); EC 6.2.1.1; in Cytosol
2. Acetaldehyde + NAD + Water => Hydrogen Ion + Acetic acid + NADH; enzyme: Aldehyde dehydrogenase, mitochondrial (ALDH2); EC 1.2.1.3; in Mitochondrion
3. Adenosine triphosphate + Acetic acid <=> Acetyl adenylate + Pyrophosphate; enzyme: Acetyl-coenzyme A synthetase, cytoplasmic (ACSS2); EC 6.2.1.1; in Cytoplasm
4. NAD + L-Malic acid <=> Hydrogen Ion + NADH + Oxalacetic acid; enzyme: Malate dehydrogenase, cytoplasmic (MDH1); in Cytoplasm
5. Oxalacetic acid + Guanosine triphosphate <=> Carbon dioxide + Phosphoenolpyruvic acid + Guanosine diphosphate; enzyme: Phosphoenolpyruvate carboxykinase, cytosolic [GTP] (PCK1); EC 4.1.1.32; in Cytoplasm
6. Acetoacetyl-CoA + Coenzyme A => 2 Acetyl-CoA; enzyme: Acetyl-CoA acetyltransferase, mitochondrial (ACAT1); EC 2.3.1.9; in Mitochondrion
7. Hydrogen carbonate + Adenosine triphosphate + Acetyl-CoA => Malonyl-CoA + Phosphoric acid + Adenosine diphosphate; enzyme: Acetyl-CoA carboxylase 1 (ACACA); in Cytoplasm
8. Water + Acetyl-CoA => Coenzyme A + Acetic acid; enzyme: Acyl-coenzyme A thioesterase 12 (ACOT12); EC 3.1.2.1; in Cytoplasm
9. Hydrogen Ion + NADPH + Lactaldehyde => Propylene glycol + NADP; enzyme: Aldose reductase (AKR1B1); EC 1.1.1.21; in Cytoplasm
10. Water + S-Lactoylglutathione => D-Lactic acid + Hydrogen Ion + Glutathione; enzyme: Hydroxyacylglutathione hydrolase, mitochondrial (HAGH); EC 3.1.2.6; in Cytoplasm
11. 2 Ferricytochrome c + D-Lactic acid <=> 2 Ferrocytochrome c + 2 Hydrogen Ion + Pyruvic acid; enzyme: Probable D-lactate dehydrogenase, mitochondrial (LDHD); EC 1.1.2.4; in Mitochondrion
12. Pyruvic acid + Hydrogen carbonate + Adenosine triphosphate => Oxalacetic acid + Adenosine diphosphate + Phosphate; enzyme: Pyruvate carboxylase, mitochondrial (PC); EC 6.4.1.1; in Cytoplasm
13. Pyruvic acid + Adenosine triphosphate <=> Adenosine diphosphate + Phosphoenolpyruvic acid; enzyme: Pyruvate kinase PKLR (PKLR); EC 2.7.1.40; in Cytoplasm
14. D-Lactaldehyde + NAD <=> Hydrogen Ion + Pyruvaldehyde + NADH; enzyme: Glyoxylate reductase/hydroxypyruvate reductase (GRHPR); in Cytoplasm
15. Acetylphosphate + Water => Acetic acid + Phosphoric acid; enzyme: Acylphosphatase-1 (ACYP1); EC 3.6.1.7; in Cytoplasm
16. S-Lactoylglutathione <=> Pyruvaldehyde + Glutathione; enzyme: Lactoylglutathione lyase (GLO1); EC 4.4.1.5; in Cytoplasm
17. L-Lactic acid + NAD <=> Pyruvic acid + Hydrogen Ion + NADH; enzyme: L-lactate dehydrogenase A chain (LDHA); EC 1.1.1.27; in Cytoplasm
18. L-Malic acid [Mitochondrion] + NADP [Mitochondrion] <=> Carbon dioxide [Mitochondrion] + Hydrogen Ion [Cytoplasm] + Pyruvic acid [Cytoplasm] + NADPH [Mitochondrion]; enzyme: NADP-dependent malic enzyme (ME1) in Mitochondrion; EC 1.1.1.40
19. Lipoamide + Pyruvic acid => Carbon dioxide + S-Acetyldihydrolipoamide-E; enzyme: Pyruvate dehydrogenase E1 (PDHB, PDHA1); EC 1.2.4.1; in Mitochondrion
20. Coenzyme A + S-Acetyldihydrolipoamide-E => Dihydrolipoamide + Acetyl-CoA; enzyme: Dihydrolipoyllysine-residue acetyltransferase component of pyruvate dehydrogenase complex, mitochondrial (DLAT); EC 2.3.1.12; in Cytoplasm
21. NAD + Dihydrolipoamide => Lipoamide + Hydrogen Ion + NADH; enzyme: Dihydrolipoyl dehydrogenase E3 (DLD); EC 1.8.1.4; in Mitochondrion

Linked pathways:
Ketone Body Metabolism (SMP0000071) via Acetoacetyl-CoA; Valine, Leucine, and Isoleucine Degradation (SMP0000032) via Pyruvic acid; Glycolysis (SMP0000040) via Phosphoenolpyruvic acid; Nicotinate and Nicotinamide Metabolism (SMP0000048) via Pyruvic acid; Citric Acid Cycle (SMP0000057) via Oxalacetic acid; Glycine and Serine Metabolism (SMP0000004) via Pyruvaldehyde; Propanoate Metabolism (SMP0000016) via Acetyl-CoA

Proteins:
Glyoxylate reductase/hydroxypyruvate reductase (GRHPR, Q9UBQ7); Lactoylglutathione lyase (GLO1, Q04760); Aldehyde dehydrogenase, mitochondrial (ALDH2, P05091); Acyl-coenzyme A thioesterase 12 (ACOT12, Q8WYK0); Acetyl-coenzyme A synthetase, cytoplasmic (ACSS2, Q9NR19); Acetyl-CoA acetyltransferase, mitochondrial (ACAT1, P24752); Pyruvate dehydrogenase E1 component subunit beta, mitochondrial (PDHB, P11177); Pyruvate carboxylase, mitochondrial (PC, P11498); Ferricytochrome c; Ferrocytochrome c; Hydroxyacylglutathione hydrolase, mitochondrial (HAGH, Q16775); Acylphosphatase-1 (ACYP1, P07311); Phosphoenolpyruvate carboxykinase, cytosolic [GTP] (PCK1, P35558); Pyruvate kinase isozymes R/L (PKLR, P30613); Malate dehydrogenase, cytoplasmic (MDH1, P40925); NADP-dependent malic enzyme (ME1, P48163); Probable D-lactate dehydrogenase, mitochondrial (LDHD, Q86WU2); L-lactate dehydrogenase A chain (LDHA, P00338); Acetyl-CoA carboxylase 1 (ACACA, Q13085); Pyruvate dehydrogenase E1 component subunit alpha, somatic form, mitochondrial (PDHA1, P08559); Dihydrolipoyllysine-residue acetyltransferase component of pyruvate dehydrogenase complex, mitochondrial (DLAT, P10515); Dihydrolipoyl dehydrogenase, mitochondrial (DLD, P09622); Aldose reductase (AKR1B1, P15121)

Metabolites:
Acetaldehyde; Acetic acid; Acetoacetyl-CoA; Acetyl adenylate; Acetyl-CoA; Acetylphosphate; Adenosine diphosphate; Adenosine monophosphate; Adenosine triphosphate; Carbon dioxide; Coenzyme A; D-Lactaldehyde; D-Lactic acid; Dihydrolipoamide; Glutathione; Guanosine diphosphate; Guanosine triphosphate; Hydrogen Ion; Hydrogen carbonate; L-Lactic acid; L-Malic acid; Lactaldehyde; Lipoamide; Malonyl-CoA; NAD; NADH; NADP; NADPH; Oxalacetic acid; Phosphate; Phosphoenolpyruvic acid; Phosphoric acid; Propylene glycol; Pyrophosphate; Pyruvaldehyde; Pyruvic acid; S-Acetyldihydrolipoamide-E; S-Lactoylglutathione; Water

References:
PMID 9837811, PMID 5457539, PMID 8687192, PMID 3103091, PMID 25978847, PMID 24363178, PMID 7918683, PMID 8048912, PMID 14702039, PMID 18351441, PMID 1896471, PMID 3126495, PMID 1445295, PMID 8490617, PMID 8325643